Reaction: H(+) (MNXM1) [side 1] + ADP (MNXM40333) [side 1] + Acetaminophen-mercapturate-conjugate/N-acetyl-cysteine-acetaminophen (MNXM744792) [side 2] + phosphate (MNXM9) [side 1] = ATP (MNXM3) [side 1] + Acetaminophen-mercapturate-conjugate/N-acetyl-cysteine-acetaminophen (MNXM744792) [side 1] + H2O (WATER) [side 1]
Mass and charge balanced. Transport between compartments.

The same reaction in each source database:
- BiGG: ADP C10H12N5O10P2 [cytosol] + H+ [cytosol] + Phosphate [cytosol] + Acetaminophen-mercapturate-conjugate/N-acetyl-cysteine-acetaminophen [extracellular] = ATP C10H12N5O13P3 [cytosol] + H2O H2O [cytosol] + Acetaminophen-mercapturate-conjugate/N-acetyl-cysteine-acetaminophen [cytosol]
- VMH: Water [cytosol] + ATP [cytosol] + acetaminophen-mercapturate-conjugate/N-acetyl-cysteine-acetaminophen [cytosol] => h [cytosol] + ADP [cytosol] + hydrogenphosphate [cytosol] + acetaminophen-mercapturate-conjugate/N-acetyl-cysteine-acetaminophen [extracellular]

Names: Efflux of acetaminophen-mercapturate-conjugate from enterocytes into portal blood

Source identifiers: BiGG MERACMPtep, VMH MERACMPtep
MetaNetX MNXR159583
